Regulon: S-box regulon
Species: Bacillus subtilis 168
Database: SubtiWiki

Repressed targets (20):
- metK (BSU_30550), S-adenosylmethionine synthetase: transcription termination
- mtnA (BSU_13550), 5-methylthioribose-1-phosphate isomerase: termination
- mtnK (BSU_13560), 5-methylthioribose kinase: termination
- yxjH (BSU_38950), putative methionine synthase: termination
- mtnB (BSU_13610), methylthioribulose-1-phosphate dehydratase: termination
- mtnW (BSU_13590), 2,3-diketo-5-methylthiopentyl-1-phosphate enolase: termination
- mtnX (BSU_13600), 2-hydroxy-3-keto-5-methylthiopentenyl-1-phosphate phosphatase: termination
- mtnD (BSU_13620), 1,2,-dihydroxy-3-keto-5-methylthiopentene dioxygenase: termination
- cysC (BSU_15600), adenylyl-sulfate kinase: termination
- cysH (BSU_15570), phosphoadenosine phosphosulfate sulfotransferase: termination
- cysP (BSU_15580), sulfate transport in via proton symport: termination
- sat (BSU_15590), sulfate adenylyltransferase: termination
- ylnF (BSU_15630), probably precorrin-2 dehydrogenase: termination
- ylnD (BSU_15610), probable uroporphyrin-III C-methyltransferase: termination
- sirB (BSU_15620), sirohydrochlorin ferrochelatase: termination
- metE (BSU_13180), methionine synthase: termination
- yoaC (BSU_18550), unknown: termination
- yoaD (BSU_18560), unknown: termination
- yoaB (BSU_18540), 2-oxoglutarate permease (proton symporter): termination
- yxjG (BSU_38960), putative methionine synthase: termination

Targets with no stated sign (6):
- metQ (BSU_32730), methionine ABC transporter (binding lipoprotein): transcription termination/ antitermination
- metN (BSU_32750), methionine ABC transporter (ATP-binding protein): transcription termination/ antitermination
- metP (BSU_32740), methionine ABC transporter, permease: transcription termination/ antitermination
- metI (BSU_11870), O-succinylhomoserine lyase (L-cysteine, H2S, methanethiol, elimination): transcription termination/ antitermination
- metC (BSU_11880), cystathionine beta-lyase: transcription termination/ antitermination
- yitJ (BSU_11010), bifunctional homocysteine S-methyltransferase/5,10-methylenetetrahydrofolate reductase: termination/antitermination
